SynGO synapse annotation of Vangl2
Organism: Rattus norvegicus
Type: Gene Ontology causal activity model
Rationale: Figure 2: immunofluorescence confocal microscopy showed PSD95 (DLG4) co-localized with Vangl2 at synaptic puncta in rat hippocampal neurons that were transfected with GFP-Vangl2. Co-localization was significantly reduced when using GFP-Vangl2-ΔETSV (disrupted PDZ-binding motif). Figure 3,4: Vangl2 can be localized to the postsynaptic density by both PDZ interaction-dependent and -independent mechanisms. Based on the known transmembrane topology of this protein, "integral component of ... membrane" term was selected.. Experimental description: M&M: "Culturing the rat hippocampal neurons, immuno-staining and image analysis were performed essentially as described"

Annotated activities:
1. activity of Vangl2 [cell-based assay, confocal microscopy, over expression analysis: PMID 26257100]
   occurs in: postsynaptic density membrane (part of glutamatergic synapse (part of hippocampal formation)) [PMID 26257100]

Gene products: Vangl2